One subsystem of Oliveira2022 - GSM Model of the Xylella fastidiosa’s_iMS508 (BioModels MODEL2205020002), a genome-scale metabolic model of Xylella fastidiosa: 3 reactions and 2 genes.

1. L-Glutamate5-semialdehyde+Orthophosphate+NADP+<=>L-Glutamyl5-phosphate+NADPH+H+, EC 1.2.1.41
   L-Glutamate 5-semialdehyde + NADP+ + Orthophosphate ⇌ NADPH + L-Glutamyl 5-phosphate + H+  (cytoplasmic)
   Genes: B9J09_RS09575

2. L-Glutamate5-semialdehyde<=>(S)-1-Pyrroline-5-carboxylate+H2O
   L-Glutamate 5-semialdehyde ⇌ (S)-1-Pyrroline-5-carboxylate + H2O  (cytoplasmic)

3. ATP+L-Glutamate=>ADP+L-Glutamyl5-phosphate, EC 2.7.2.11
   ATP + L-Glutamate → ADP + L-Glutamyl 5-phosphate  (cytoplasmic)
   Genes: B9J09_RS09580

Subsystem: Carbapenem biosynthesis